MNXR160800: Phosphatidylinositol 4-kinase (16:0/16:0)

Reaction: Phosphatidylinositol(16:0/16:0) + ATP = 1-Phosphatidyl-1D-myo-inositol 4-phosphate(16:0/16:0) + ADP
Not balanced or not checked.
Compounds:
- Phosphatidylinositol(16:0/16:0) (MNXM1093608; biggM:pail160)
- ATP (MNXM3; chebi:30616), C10H12N5O13P3, charge -4, SMILES NC1=NC=NC2=C1N=CN2[C@@H]1O[C@H](COP(=O)([O-])OP(=O)([O-])OP(=O)([O-])[O-])[C@@H](O)[C@H]1O
- 1-Phosphatidyl-1D-myo-inositol 4-phosphate(16:0/16:0) (MNXM1093664; biggM:pail4p160)
- ADP (MNXM40333; chebi:456216), C10H12N5O10P2, charge -3, SMILES NC1=NC=NC2=C1N=CN2[C@@H]1O[C@H](COP(=O)([O-])OP(=O)([O-])[O-])[C@@H](O)[C@H]1O

The same reaction in each source database:
- BiGG PIP4K_PALM_PALM_c (Phosphatidylinositol 4-kinase (16:0/16:0)): ADP C10H12N5O10P2 + H+ + 1-Phosphatidyl-1D-myo-inositol 4-phosphate(16:0/16:0) = ATP C10H12N5O13P3 + Phosphatidylinositol(16:0/16:0)
